KEGG pathway: Fluorobenzoate degradation

35 reactions in ModelSEED biochemistry, ordered through shared intermediates.

1. rxn02764 | 4-chlorobenzoate:CoA ligase | ATP + CoA + 4-Chlorobenzoate <=> PPi + AMP + 4-Chlorobenzoyl-CoA | EC 6.2.1.33
2. rxn03588 | 4-chlorobenzoyl-CoA:NADP+ oxidoreductase (halogenating) | NADP + Cl- + 4-Chlorobenzoyl-CoA <=> NADPH + 2,4-Dichlorobenzoyl-CoA | EC 1.21.1.2, 1.3.1.63
3. rxn03751 | 2,4-dichlorobenzoate:CoA ligase | ATP + CoA + 2,4-Dichlorobenzoate <=> PPi + AMP + 2,4-Dichlorobenzoyl-CoA | EC 6.2.1.-
4. rxn05924 | 2-chlorobenzoate,NADH:oxygen oxidoreductase (1,2-hydroxylating, dechlorinating, decarboxylating) | NADH + O2 + H+ + 2-Chlorobenzoate => NAD + CO2 + Catechol + Cl- | EC 1.14.12.13
5. rxn07910 | R08122 | Catechol => 2-Fluorocyclohexadiene-cis,cis-1,2-diol-1-carboxylate | EC 1.3.1.-
6. rxn07597 | R07783 | 2,6-Dibromophenol => 3,5-Dibromo-4-hydroxybenzoate
7. rxn03021 | 3,5-dibromo-4-hydroxybenzonitrile aminohydrolase | NH3 + 3,5-Dibromo-4-hydroxybenzoate => 2 H2O + H+ + Bromoxynil | EC 3.5.5.6
8. rxn07593 | bromoxynil,NADPH:oxygen oxidoreductase | 2 NADPH + O2 + 3 H+ + Bromoxynil => H2O + 2 NADP + HCN + 2,6-Dibromohydroquinone | EC 1.14.13.50, 2.7.1.59, 3.2.1.14, 3.2.1.165, 4.1.3.3, 4.2.1.66, 5.1.3.8
9. rxn07599 | R07785 | 2,6-Dibromohydroquinone => 2-Bromomaleylacetate
10. rxn07595 | 2-maleylacetate:NAD+ oxidoreductase | NADH + 2-Bromomaleylacetate <=> NAD + HBr + Maleylacetate | EC 1.3.1.32
11. rxn07598 | R07784 | 2,6-Dibromophenol => 2,6-Dibromohydroquinone
12. rxn07889 | 2-fluorobenzoate,NADH:oxygen oxidoreductase (1,2-hydroxylating) | NADH + O2 + H+ + 2-Fluorobenzoate => NAD + 2-Fluorocyclohexadiene-cis,cis-1,2-diol-1-carboxylate | EC 1.14.12.10
13. rxn07890 | 2-fluorobenzoate,NADH:oxygen oxidoreductase (1,2-hydroxylating) | NADH + O2 + H+ + 2-Fluorobenzoate => NAD + 6-Fluorocyclohexadiene-cis,cis-1,2-diol-1-carboxylate | EC 1.14.12.10
14. rxn07892 | R08103 | NADH + O2 + H+ + Fluorobenzene => NAD + 4-Fluorocyclohexadiene-cis,cis-1,2-diol | EC 1.14.12.-
15. rxn07894 | R08105 | NAD + 4-Fluorocyclohexadiene-cis,cis-1,2-diol <=> NADH + H+ + 4-Fluorocatechol | EC 1.3.1.-
16. rxn07903 | 4-fluorocatechol:oxygen 1,2-oxidoreductase | O2 + 4-Fluorocatechol => 2 H+ + 3-Fluoro-cis,cis-muconate | EC 1.13.11.1
17. rxn07904 | 4-fluoromuconolactone lyase (decyclizing) | H+ + 3-Fluoro-cis,cis-muconate <=> 4-Fluoromuconolactone | EC 5.5.1.1
18. rxn07909 | 4-fluoromuconolactone lactonohydrolase | H2O + 4-Fluoromuconolactone <=> 2 H+ + F- + Maleylacetate | EC 3.1.1.45
19. rxn07906 | 4-fluorobenzoyl CoA fluorohydrolase | H+ + F- + 4-Hydroxybenzoyl-CoA => H2O + 4-Fluorobenzoyl-CoA | EC 3.8.1.7
20. rxn07905 | 4-fluorobenzoate:CoA ligase | ATP + CoA + 4-Fluorobenzoate <=> PPi + AMP + 4-Fluorobenzoyl-CoA | EC 6.2.1.33
21. rxn07893 | R08104 | NADH + O2 + H+ + Fluorobenzene => NAD + 1-Fluorocyclohexadiene-cis,cis-1,2-diol | EC 1.14.12.-
22. rxn07895 | R08106 | 1-Fluorocyclohexadiene-cis,cis-1,2-diol <=> H+ + Catechol + F-
23. rxn07896 | 3-fluorobenzoate,NADH:oxygen oxidoreductase (1,2-hydroxylating) | NADH + O2 + H+ + 3-Fluorobenzoate => NAD + 3-Fluorocyclohexadiene-cis,cis-1,2-diol-1-carboxylate | EC 1.14.12.10
24. rxn07899 | 3-fluorocyclohexadiene-cis,cis-1,2-diol-1-carboxylate:NAD+oxidoreductase (decarboxylating) | NAD + 3-Fluorocyclohexadiene-cis,cis-1,2-diol-1-carboxylate <=> NADH + CO2 + 3-Fluorocatechol | EC 1.3.1.25
25. rxn07902 | 3-fluorocatechol:oxygen 1,2-oxidoreductase | O2 + 3-Fluorocatechol => 2 H+ + 2-Fluoro-cis,cis-muconate | EC 1.13.11.1
26. rxn07907 | 5-fluoromuconolactone lyase (decyclizing) | H+ + 2-Fluoro-cis,cis-muconate <=> 5-Fluoromuconolactone | EC 5.5.1.7
27. rxn07908 | 5-fluoromuconolactone lactonohydrolase | H2O + 5-Fluoromuconolactone <=> 2 H+ + F- + Maleylacetate | EC 3.1.1.45
28. rxn07897 | 3-fluorobenzoate,NADH:oxygen oxidoreductase (1,2-hydroxylating) | NADH + O2 + H+ + 3-Fluorobenzoate => NAD + 5-Fluorocyclohexadiene-cis,cis-1,2-diol-1-carboxylate | EC 1.14.12.10
29. rxn07900 | 5-Fluorocyclohexadiene-cis,cis-1,2-diol-1-carboxylate:NAD+oxidoreductase (decarboxylating) | NAD + 5-Fluorocyclohexadiene-cis,cis-1,2-diol-1-carboxylate <=> NADH + CO2 + 4-Fluorocatechol | EC 1.3.1.25
30. rxn07898 | 4-fluorobenzoate,NADH:oxygen oxidoreductase (1,2-hydroxylating) | NADH + O2 + H+ + 4-Fluorobenzoate => NAD + 4-Fluorocyclohexadiene-cis,cis-1,2-diol-1-carboxylate | EC 1.14.12.10
31. rxn07901 | 4-fluorocyclohexadiene-cis,cis-1,2-diol-1-carboxylate:NAD+oxidoreductase (decarboxylating) | NAD + 4-Fluorocyclohexadiene-cis,cis-1,2-diol-1-carboxylate <=> NADH + CO2 + 4-Fluorocatechol | EC 1.3.1.25
32. rxn06588 | 4-Chlorobenzoyl CoA chlorohydrolase | H2O + 4-Chlorobenzoyl-CoA <=> H+ + Cl- + 4-Hydroxybenzoyl-CoA | EC 3.8.1.7
33. rxn07594 | 3,5-dibromo-4-hydroxybenzamide hydro-lyase (nitrile-forming) | H2O + Bromoxynil <=> 3,5-Dibromo-4-hydroxybenzamide | EC 4.2.1.84
34. rxn07596 | R07782 | H2O + H+ + 3,5-Dibromo-4-hydroxybenzamide => NH3 + 3,5-Dibromo-4-hydroxybenzoate | EC 3.5.1.-
35. rxn07911 | R08123 | 3-Fluorocatechol => 6-Fluorocyclohexadiene-cis,cis-1,2-diol-1-carboxylate | EC 1.3.1.-